Reaction: beta-(methylenecyclopropyl)pyruvic acid (MNXM10815) + L-alanine (MNXM1105732) = H(+) (MNXM1) + pyruvate (MNXM23) + (2S,4S)-hypoglycin A (MNXM727185)
Mass and charge balanced.
Compounds:
- beta-(methylenecyclopropyl)pyruvic acid (MNXM10815; chebi:133390), C7H8O3, charge 0, SMILES C=C1CC1CC(=O)C(=O)O
- L-alanine (MNXM1105732; chebi:57972), C3H7NO2, charge 0, SMILES C[C@H]([NH3+])C(=O)[O-]
- H(+) (MNXM1; mnx:PROTON), H, charge 1, SMILES [H+]
- pyruvate (MNXM23; chebi:15361), C3H3O3, charge -1, SMILES CC(=O)C(=O)[O-]
- (2S,4S)-hypoglycin A (MNXM727185; chebi:6248), C7H11NO2, charge 0, SMILES C=C1C[C@H]1C[C@H](N)C(=O)O

The same reaction in each source database:
- MetaCyc: beta-methylenecyclopropyl pyruvate + L-alanine <=> hypoglycin A + pyruvate
- ModelSEED: L-Alanine + 2-methylene-alpha-oxocyclopropanepropanoic acid = Pyruvate + L-Hypoglycin

Names: RXN-9175.c
EC numbers: 2.6.1; 2.6.1.-
Source identifiers: MetaCyc RXN-9175, ModelSEED rxn25419
MetaNetX MNXR122677
